Nitrates (part 10 of 10)
Mus musculus, Comparative Toxicogenomics Database, MeSH D009566

- [Particulate Matter results in increased abundance of Nitrates] which results in increased expression of TOMM70A mRNA (PMID 35964746)
- [Particulate Matter results in increased abundance of Nitrates] which results in increased expression of TOP2B mRNA (PMID 35964746)
- [Particulate Matter results in increased abundance of Nitrates] which results in increased expression of TOR3A mRNA (PMID 35964746)
- [Particulate Matter results in increased abundance of Nitrates] which results in increased expression of TOR4A mRNA (PMID 35964746)
- [Particulate Matter results in increased abundance of Nitrates] which results in increased expression of TPI1 mRNA (PMID 35964746)
- [Particulate Matter results in increased abundance of Nitrates] which results in increased expression of TPM2 mRNA (PMID 35964746)
- [Particulate Matter results in increased abundance of Nitrates] which results in increased expression of TPM3 mRNA (PMID 35964746)
- [Particulate Matter results in increased abundance of Nitrates] which results in increased expression of TPM4 mRNA (PMID 35964746)
- [Particulate Matter results in increased abundance of Nitrates] which results in increased expression of TPST1 mRNA (PMID 35964746)
- [Particulate Matter results in increased abundance of Nitrates] which results in increased expression of TPST2 mRNA (PMID 35964746)
- [Particulate Matter results in increased abundance of Nitrates] which results in increased expression of TRABD mRNA (PMID 35964746)
- [Particulate Matter results in increased abundance of Nitrates] which results in increased expression of TRADD mRNA (PMID 35964746)
- [Particulate Matter results in increased abundance of Nitrates] which results in increased expression of TRAF3IP3 mRNA (PMID 35964746)
- [Particulate Matter results in increased abundance of Nitrates] which results in increased expression of TRAF5 mRNA (PMID 35964746)
- [Particulate Matter results in increased abundance of Nitrates] which results in increased expression of TRAF7 mRNA (PMID 35964746)
- [Particulate Matter results in increased abundance of Nitrates] which results in increased expression of TRAK1 mRNA (PMID 35964746)
- [Particulate Matter results in increased abundance of Nitrates] which results in increased expression of TRAPPC2 mRNA (PMID 35964746)
- [Particulate Matter results in increased abundance of Nitrates] which results in increased expression of TRAPPC3 mRNA (PMID 35964746)
- [Particulate Matter results in increased abundance of Nitrates] which results in increased expression of TRAPPC4 mRNA (PMID 35964746)
- [Particulate Matter results in increased abundance of Nitrates] which results in increased expression of TRAPPC5 mRNA (PMID 35964746)
- [Particulate Matter results in increased abundance of Nitrates] which results in increased expression of TRAPPC6A mRNA (PMID 35964746)
- [Particulate Matter results in increased abundance of Nitrates] which results in increased expression of TRAPPC6B mRNA (PMID 35964746)
- [Particulate Matter results in increased abundance of Nitrates] which results in increased expression of TRAPPC9 mRNA (PMID 35964746)
- [Particulate Matter results in increased abundance of Nitrates] which results in increased expression of TRBD2 mRNA (PMID 35964746)
- [Particulate Matter results in increased abundance of Nitrates] which results in increased expression of TRBJ2-3 mRNA (PMID 35964746)
- [Particulate Matter results in increased abundance of Nitrates] which results in increased expression of TRBV12-2 mRNA (PMID 35964746)
- [Particulate Matter results in increased abundance of Nitrates] which results in increased expression of TRBV13-3 mRNA (PMID 35964746)
- [Particulate Matter results in increased abundance of Nitrates] which results in increased expression of TREML1 mRNA (PMID 35964746)
- [Particulate Matter results in increased abundance of Nitrates] which results in increased expression of TREML2 mRNA (PMID 35964746)
- [Particulate Matter results in increased abundance of Nitrates] which results in increased expression of TRIAP1 mRNA (PMID 35964746)
- [Particulate Matter results in increased abundance of Nitrates] which results in increased expression of TRIM27 mRNA (PMID 35964746)
- [Particulate Matter results in increased abundance of Nitrates] which results in increased expression of TRIM28 mRNA (PMID 35964746)
- [Particulate Matter results in increased abundance of Nitrates] which results in increased expression of TRIM34A mRNA (PMID 35964746)
- [Particulate Matter results in increased abundance of Nitrates] which results in increased expression of TRIM35 mRNA (PMID 35964746)
- [Particulate Matter results in increased abundance of Nitrates] which results in increased expression of TRIM44 mRNA (PMID 35964746)
- [Particulate Matter results in increased abundance of Nitrates] which results in increased expression of TRIM56 mRNA (PMID 35964746)
- [Particulate Matter results in increased abundance of Nitrates] which results in increased expression of TRIM8 mRNA (PMID 35964746)
- [Particulate Matter results in increased abundance of Nitrates] which results in increased expression of TRIP12 mRNA (PMID 35964746)
- [Particulate Matter results in increased abundance of Nitrates] which results in increased expression of TRMT2A mRNA (PMID 35964746)
- [Particulate Matter results in increased abundance of Nitrates] which results in increased expression of TRNAU1AP mRNA (PMID 35964746)
- [Particulate Matter results in increased abundance of Nitrates] which results in increased expression of TRNP mRNA (PMID 35964746)
- [Particulate Matter results in increased abundance of Nitrates] which results in increased expression of TRP53 mRNA (PMID 35964746)
- [Particulate Matter results in increased abundance of Nitrates] which results in increased expression of TRP53I11 mRNA (PMID 35964746)
- [Particulate Matter results in increased abundance of Nitrates] which results in increased expression of TRPV2 mRNA (PMID 35964746)
- [Particulate Matter results in increased abundance of Nitrates] which results in increased expression of TSC2 mRNA (PMID 35964746)
- [Particulate Matter results in increased abundance of Nitrates] which results in increased expression of TSC22D1 mRNA (PMID 35964746)
- [Particulate Matter results in increased abundance of Nitrates] which results in increased expression of TSNAX mRNA (PMID 35964746)
- [Particulate Matter results in increased abundance of Nitrates] which results in increased expression of TSPAN14 mRNA (PMID 35964746)
- [Particulate Matter results in increased abundance of Nitrates] which results in increased expression of TSPAN17 mRNA (PMID 35964746)
- [Particulate Matter results in increased abundance of Nitrates] which results in increased expression of TSPAN2 mRNA (PMID 35964746)
- [Particulate Matter results in increased abundance of Nitrates] which results in increased expression of TSPAN9 mRNA (PMID 35964746)
- [Particulate Matter results in increased abundance of Nitrates] which results in increased expression of TSPO mRNA (PMID 35964746)
- [Particulate Matter results in increased abundance of Nitrates] which results in increased expression of TSSC4 mRNA (PMID 35964746)
- [Particulate Matter results in increased abundance of Nitrates] which results in increased expression of TTC1 mRNA (PMID 35964746)
- [Particulate Matter results in increased abundance of Nitrates] which results in increased expression of TTLL1 mRNA (PMID 35964746)
- [Particulate Matter results in increased abundance of Nitrates] which results in increased expression of TTPAL mRNA (PMID 35964746)
- [Particulate Matter results in increased abundance of Nitrates] which results in increased expression of TUBA1A mRNA (PMID 35964746)
- [Particulate Matter results in increased abundance of Nitrates] which results in increased expression of TUBB1 mRNA (PMID 35964746)
- [Particulate Matter results in increased abundance of Nitrates] which results in increased expression of TUBB2A mRNA (PMID 35964746)
- [Particulate Matter results in increased abundance of Nitrates] which results in increased expression of TUBB2B mRNA (PMID 35964746)
- [Particulate Matter results in increased abundance of Nitrates] which results in increased expression of TUBB4B mRNA (PMID 35964746)
- [Particulate Matter results in increased abundance of Nitrates] which results in increased expression of TUBB5 mRNA (PMID 35964746)
- [Particulate Matter results in increased abundance of Nitrates] which results in increased expression of TUBGCP2 mRNA (PMID 35964746)
- [Particulate Matter results in increased abundance of Nitrates] which results in increased expression of TUFM mRNA (PMID 35964746)
- [Particulate Matter results in increased abundance of Nitrates] which results in increased expression of TUSC2 mRNA (PMID 35964746)
- [Particulate Matter results in increased abundance of Nitrates] which results in increased expression of TUT1 mRNA (PMID 35964746)
- [Particulate Matter results in increased abundance of Nitrates] which results in increased expression of TWSG1 mRNA (PMID 35964746)
- [Particulate Matter results in increased abundance of Nitrates] which results in increased expression of TXLNA mRNA (PMID 35964746)
- [Particulate Matter results in increased abundance of Nitrates] which results in increased expression of TXNDC17 mRNA (PMID 35964746)
- [Particulate Matter results in increased abundance of Nitrates] which results in increased expression of TXNDC5 mRNA (PMID 35964746)
- [Particulate Matter results in increased abundance of Nitrates] which results in increased expression of TYSND1 mRNA (PMID 35964746)
- [Particulate Matter results in increased abundance of Nitrates] which results in increased expression of U2AF1 mRNA (PMID 35964746)
- [Particulate Matter results in increased abundance of Nitrates] which results in increased expression of U2AF2 mRNA (PMID 35964746)
- [Particulate Matter results in increased abundance of Nitrates] which results in increased expression of UBALD1 mRNA (PMID 35964746)
- [Particulate Matter results in increased abundance of Nitrates] which results in increased expression of UBAP1 mRNA (PMID 35964746)
- [Particulate Matter results in increased abundance of Nitrates] which results in increased expression of UBAP2 mRNA (PMID 35964746)
- [Particulate Matter results in increased abundance of Nitrates] which results in increased expression of UBASH3B mRNA (PMID 35964746)
- [Particulate Matter results in increased abundance of Nitrates] which results in increased expression of UBE2A mRNA (PMID 35964746)
- [Particulate Matter results in increased abundance of Nitrates] which results in increased expression of UBE2D1 mRNA (PMID 35964746)
- [Particulate Matter results in increased abundance of Nitrates] which results in increased expression of UBE2I mRNA (PMID 35964746)
- [Particulate Matter results in increased abundance of Nitrates] which results in increased expression of UBE2L3 mRNA (PMID 35964746)
- [Particulate Matter results in increased abundance of Nitrates] which results in increased expression of UBE2Q1 mRNA (PMID 35964746)
- [Particulate Matter results in increased abundance of Nitrates] which results in increased expression of UBE2Z mRNA (PMID 35964746)
- [Particulate Matter results in increased abundance of Nitrates] which results in increased expression of UBE4B mRNA (PMID 35964746)
- [Particulate Matter results in increased abundance of Nitrates] which results in increased expression of UBQLN2 mRNA (PMID 35964746)
- [Particulate Matter results in increased abundance of Nitrates] which results in increased expression of UBR5 mRNA (PMID 35964746)
- [Particulate Matter results in increased abundance of Nitrates] which results in increased expression of UBR7 mRNA (PMID 35964746)
- [Particulate Matter results in increased abundance of Nitrates] which results in increased expression of UBTF mRNA (PMID 35964746)
- [Particulate Matter results in increased abundance of Nitrates] which results in increased expression of UBXN6 mRNA (PMID 35964746)
- [Particulate Matter results in increased abundance of Nitrates] which results in increased expression of UBXN8 mRNA (PMID 35964746)
- [Particulate Matter results in increased abundance of Nitrates] which results in increased expression of UCK1 mRNA (PMID 35964746)
- [Particulate Matter results in increased abundance of Nitrates] which results in increased expression of UFC1 mRNA (PMID 35964746)
- [Particulate Matter results in increased abundance of Nitrates] which results in increased expression of UFSP1 mRNA (PMID 35964746)
- [Particulate Matter results in increased abundance of Nitrates] which results in increased expression of UGGT1 mRNA (PMID 35964746)
- [Particulate Matter results in increased abundance of Nitrates] which results in increased expression of UNC119B mRNA (PMID 35964746)
- [Particulate Matter results in increased abundance of Nitrates] which results in increased expression of UNC13D mRNA (PMID 35964746)
- [Particulate Matter results in increased abundance of Nitrates] which results in increased expression of UNC50 mRNA (PMID 35964746)
- [Particulate Matter results in increased abundance of Nitrates] which results in increased expression of UNC93B1 mRNA (PMID 35964746)
- [Particulate Matter results in increased abundance of Nitrates] which results in increased expression of UNK mRNA (PMID 35964746)
- [Particulate Matter results in increased abundance of Nitrates] which results in increased expression of UPF1 mRNA (PMID 35964746)
- [Particulate Matter results in increased abundance of Nitrates] which results in increased expression of UPF2 mRNA (PMID 35964746)
- [Particulate Matter results in increased abundance of Nitrates] which results in increased expression of UPF3A mRNA (PMID 35964746)
- [Particulate Matter results in increased abundance of Nitrates] which results in increased expression of UQCC2 mRNA (PMID 35964746)
- [Particulate Matter results in increased abundance of Nitrates] which results in increased expression of URI1 mRNA (PMID 35964746)
- [Particulate Matter results in increased abundance of Nitrates] which results in increased expression of USB1 mRNA (PMID 35964746)
- [Particulate Matter results in increased abundance of Nitrates] which results in increased expression of USF1 mRNA (PMID 35964746)
- [Particulate Matter results in increased abundance of Nitrates] which results in increased expression of USF2 mRNA (PMID 35964746)
- [Particulate Matter results in increased abundance of Nitrates] which results in increased expression of USP24 mRNA (PMID 35964746)
- [Particulate Matter results in increased abundance of Nitrates] which results in increased expression of USP5 mRNA (PMID 35964746)
- [Particulate Matter results in increased abundance of Nitrates] which results in increased expression of UTP14A mRNA (PMID 35964746)
- [Particulate Matter results in increased abundance of Nitrates] which results in increased expression of UTP18 mRNA (PMID 35964746)
- [Particulate Matter results in increased abundance of Nitrates] which results in increased expression of UTP3 mRNA (PMID 35964746)
- [Particulate Matter results in increased abundance of Nitrates] which results in increased expression of UTP4 mRNA (PMID 35964746)
- [Particulate Matter results in increased abundance of Nitrates] which results in increased expression of UTP6 mRNA (PMID 35964746)
- [Particulate Matter results in increased abundance of Nitrates] which results in increased expression of VAC14 mRNA (PMID 35964746)
- [Particulate Matter results in increased abundance of Nitrates] which results in increased expression of VAMP8 mRNA (PMID 35964746)
- [Particulate Matter results in increased abundance of Nitrates] which results in increased expression of VARS1 mRNA (PMID 35964746)
- [Particulate Matter results in increased abundance of Nitrates] which results in increased expression of VAV1 mRNA (PMID 35964746)
- [Particulate Matter results in increased abundance of Nitrates] which results in increased expression of VAV2 mRNA (PMID 35964746)
- [Particulate Matter results in increased abundance of Nitrates] which results in increased expression of VDAC1 mRNA (PMID 35964746)
- [Particulate Matter results in increased abundance of Nitrates] which results in increased expression of VDAC3 mRNA (PMID 35964746)
- [Particulate Matter results in increased abundance of Nitrates] which results in increased expression of VEZF1 mRNA (PMID 35964746)
- [Particulate Matter results in increased abundance of Nitrates] which results in increased expression of VIRMA mRNA (PMID 35964746)
- [Particulate Matter results in increased abundance of Nitrates] which results in increased expression of VMAC mRNA (PMID 35964746)
- [Particulate Matter results in increased abundance of Nitrates] which results in increased expression of VPREB3 mRNA (PMID 35964746)
- [Particulate Matter results in increased abundance of Nitrates] which results in increased expression of VPS16 mRNA (PMID 35964746)
- [Particulate Matter results in increased abundance of Nitrates] which results in increased expression of VPS26C mRNA (PMID 35964746)
- [Particulate Matter results in increased abundance of Nitrates] which results in increased expression of VPS4A mRNA (PMID 35964746)
- [Particulate Matter results in increased abundance of Nitrates] which results in increased expression of VPS53 mRNA (PMID 35964746)
- [Particulate Matter results in increased abundance of Nitrates] which results in increased expression of VRK3 mRNA (PMID 35964746)
- [Particulate Matter results in increased abundance of Nitrates] which results in increased expression of VTI1A mRNA (PMID 35964746)
- [Particulate Matter results in increased abundance of Nitrates] which results in increased expression of VTI1B mRNA (PMID 35964746)
- [Particulate Matter results in increased abundance of Nitrates] which results in increased expression of VWF mRNA (PMID 35964746)
- [Particulate Matter results in increased abundance of Nitrates] which results in increased expression of WARS1 mRNA (PMID 35964746)
- [Particulate Matter results in increased abundance of Nitrates] which results in increased expression of WAS mRNA (PMID 35964746)
- [Particulate Matter results in increased abundance of Nitrates] which results in increased expression of WASHC1 mRNA (PMID 35964746)
- [Particulate Matter results in increased abundance of Nitrates] which results in increased expression of WBP4 mRNA (PMID 35964746)
- [Particulate Matter results in increased abundance of Nitrates] which results in increased expression of WDFY4 mRNA (PMID 35964746)
- [Particulate Matter results in increased abundance of Nitrates] which results in increased expression of WDR1 mRNA (PMID 35964746)
- [Particulate Matter results in increased abundance of Nitrates] which results in increased expression of WDR13 mRNA (PMID 35964746)
- [Particulate Matter results in increased abundance of Nitrates] which results in increased expression of WDR18 mRNA (PMID 35964746)
- [Particulate Matter results in increased abundance of Nitrates] which results in increased expression of WDR33 mRNA (PMID 35964746)
- [Particulate Matter results in increased abundance of Nitrates] which results in increased expression of WDR48 mRNA (PMID 35964746)
- [Particulate Matter results in increased abundance of Nitrates] which results in increased expression of WDR55 mRNA (PMID 35964746)
- [Particulate Matter results in increased abundance of Nitrates] which results in increased expression of WDR6 mRNA (PMID 35964746)
- [Particulate Matter results in increased abundance of Nitrates] which results in increased expression of WDR74 mRNA (PMID 35964746)
- [Particulate Matter results in increased abundance of Nitrates] which results in increased expression of WDR82 mRNA (PMID 35964746)
- [Particulate Matter results in increased abundance of Nitrates] which results in increased expression of WIPF1 mRNA (PMID 35964746)
- [Particulate Matter results in increased abundance of Nitrates] which results in increased expression of WRNIP1 mRNA (PMID 35964746)
- [Particulate Matter results in increased abundance of Nitrates] which results in increased expression of XAB2 mRNA (PMID 35964746)
- [Particulate Matter results in increased abundance of Nitrates] which results in increased expression of XKRX mRNA (PMID 35964746)
- [Particulate Matter results in increased abundance of Nitrates] which results in increased expression of XPO1 mRNA (PMID 35964746)
- [Particulate Matter results in increased abundance of Nitrates] which results in increased expression of XPO5 mRNA (PMID 35964746)
- [Particulate Matter results in increased abundance of Nitrates] which results in increased expression of XRCC5 mRNA (PMID 35964746)
- [Particulate Matter results in increased abundance of Nitrates] which results in increased expression of YAF2 mRNA (PMID 35964746)
- [Particulate Matter results in increased abundance of Nitrates] which results in increased expression of YBX1 mRNA (PMID 35964746)
- [Particulate Matter results in increased abundance of Nitrates] which results in increased expression of YEATS4 mRNA (PMID 35964746)
- [Particulate Matter results in increased abundance of Nitrates] which results in increased expression of YIF1A mRNA (PMID 35964746)
- [Particulate Matter results in increased abundance of Nitrates] which results in increased expression of YIF1B mRNA (PMID 35964746)
- [Particulate Matter results in increased abundance of Nitrates] which results in increased expression of YTHDF1 mRNA (PMID 35964746)
- [Particulate Matter results in increased abundance of Nitrates] which results in increased expression of YTHDF2 mRNA (PMID 35964746)
- [Particulate Matter results in increased abundance of Nitrates] which results in increased expression of YWHAB mRNA (PMID 35964746)
- [Particulate Matter results in increased abundance of Nitrates] which results in increased expression of YWHAE mRNA (PMID 35964746)
- [Particulate Matter results in increased abundance of Nitrates] which results in increased expression of YWHAG mRNA (PMID 35964746)
- [Particulate Matter results in increased abundance of Nitrates] which results in increased expression of YWHAH mRNA (PMID 35964746)
- [Particulate Matter results in increased abundance of Nitrates] which results in increased expression of YWHAQ mRNA (PMID 35964746)
- [Particulate Matter results in increased abundance of Nitrates] which results in increased expression of YWHAZ mRNA (PMID 35964746)
- [Particulate Matter results in increased abundance of Nitrates] which results in increased expression of YY1 mRNA (PMID 35964746)
- [Particulate Matter results in increased abundance of Nitrates] which results in increased expression of ZBTB22 mRNA (PMID 35964746)
- [Particulate Matter results in increased abundance of Nitrates] which results in increased expression of ZBTB7A mRNA (PMID 35964746)
- [Particulate Matter results in increased abundance of Nitrates] which results in increased expression of ZC3H13 mRNA (PMID 35964746)
- [Particulate Matter results in increased abundance of Nitrates] which results in increased expression of ZC3H18 mRNA (PMID 35964746)
- [Particulate Matter results in increased abundance of Nitrates] which results in increased expression of ZCCHC10 mRNA (PMID 35964746)
- [Particulate Matter results in increased abundance of Nitrates] which results in increased expression of ZDHHC18 mRNA (PMID 35964746)
- [Particulate Matter results in increased abundance of Nitrates] which results in increased expression of ZDHHC6 mRNA (PMID 35964746)
- [Particulate Matter results in increased abundance of Nitrates] which results in increased expression of ZFAND3 mRNA (PMID 35964746)
- [Particulate Matter results in increased abundance of Nitrates] which results in increased expression of ZFP143 mRNA (PMID 35964746)
- [Particulate Matter results in increased abundance of Nitrates] which results in increased expression of ZFP146 mRNA (PMID 35964746)
- [Particulate Matter results in increased abundance of Nitrates] which results in increased expression of ZFP207 mRNA (PMID 35964746)
- [Particulate Matter results in increased abundance of Nitrates] which results in increased expression of ZFP217 mRNA (PMID 35964746)
- [Particulate Matter results in increased abundance of Nitrates] which results in increased expression of ZFP219 mRNA (PMID 35964746)
- [Particulate Matter results in increased abundance of Nitrates] which results in increased expression of ZFP296 mRNA (PMID 35964746)
- [Particulate Matter results in increased abundance of Nitrates] which results in increased expression of ZFP318 mRNA (PMID 35964746)
- [Particulate Matter results in increased abundance of Nitrates] which results in increased expression of ZFP330 mRNA (PMID 35964746)
- [Particulate Matter results in increased abundance of Nitrates] which results in increased expression of ZFP362 mRNA (PMID 35964746)
- [Particulate Matter results in increased abundance of Nitrates] which results in increased expression of ZFP384 mRNA (PMID 35964746)
- [Particulate Matter results in increased abundance of Nitrates] which results in increased expression of ZFP385A mRNA (PMID 35964746)
- [Particulate Matter results in increased abundance of Nitrates] which results in increased expression of ZFP511 mRNA (PMID 35964746)
- [Particulate Matter results in increased abundance of Nitrates] which results in increased expression of ZFP592 mRNA (PMID 35964746)
- [Particulate Matter results in increased abundance of Nitrates] which results in increased expression of ZFP62 mRNA (PMID 35964746)
- [Particulate Matter results in increased abundance of Nitrates] which results in increased expression of ZFP628 mRNA (PMID 35964746)
- [Particulate Matter results in increased abundance of Nitrates] which results in increased expression of ZFP646 mRNA (PMID 35964746)
- [Particulate Matter results in increased abundance of Nitrates] which results in increased expression of ZFP664 mRNA (PMID 35964746)
- [Particulate Matter results in increased abundance of Nitrates] which results in increased expression of ZFP706 mRNA (PMID 35964746)
- [Particulate Matter results in increased abundance of Nitrates] which results in increased expression of ZFP740 mRNA (PMID 35964746)
- [Particulate Matter results in increased abundance of Nitrates] which results in increased expression of ZFP777 mRNA (PMID 35964746)
- [Particulate Matter results in increased abundance of Nitrates] which results in increased expression of ZFP787 mRNA (PMID 35964746)
- [Particulate Matter results in increased abundance of Nitrates] which results in increased expression of ZFP821 mRNA (PMID 35964746)
- [Particulate Matter results in increased abundance of Nitrates] which results in increased expression of ZFP830 mRNA (PMID 35964746)
- [Particulate Matter results in increased abundance of Nitrates] which results in increased expression of ZFR mRNA (PMID 35964746)
- [Particulate Matter results in increased abundance of Nitrates] which results in increased expression of ZFTRAF1 mRNA (PMID 35964746)
- [Particulate Matter results in increased abundance of Nitrates] which results in increased expression of ZHX1 mRNA (PMID 35964746)
- [Particulate Matter results in increased abundance of Nitrates] which results in increased expression of ZKSCAN6 mRNA (PMID 35964746)
- [Particulate Matter results in increased abundance of Nitrates] which results in increased expression of ZMIZ2 mRNA (PMID 35964746)
- [Particulate Matter results in increased abundance of Nitrates] which results in increased expression of ZNHIT2 mRNA (PMID 35964746)
- [Particulate Matter results in increased abundance of Nitrates] which results in increased expression of ZPR1 mRNA (PMID 35964746)
- [Particulate Matter results in increased abundance of Nitrates] which results in increased expression of ZWINT mRNA (PMID 35964746)

Effects on cell and tissue processes:
- [Particulate Matter results in increased abundance of Nitrates] which affects B cell homeostasis, in Blood (PMID 35964746)
- [bisphenol S affects nitrate metabolic process] which results in decreased abundance of Nitrates, in Plasma (PMID 39793866)
